A biochemical reaction

Equation
Aldehyde + NADP+ + H2O <=> Carboxylate + NADPH + H+

Compounds
- H2O (C00001, H2O)
- NADPH (C00005, C21H30N7O17P3)
- NADP+ (C00006, C21H29N7O17P3)
- Carboxylate (C00060, CO2R)
- Aldehyde (C00071, CHOR)
- H+ (C00080, H)

Substrate-product pairs
- NADPH / NADP+ (RC00001)
- Carboxylate / Aldehyde (RC00071)

Name of this reaction: aldehyde:NADP+ oxidoreductase
KEGG reaction R00634

Enzymes
- aldehyde dehydrogenase (NADP+) (EC 1.2.1.4)
- aldehyde dehydrogenase [NAD(P)+] (EC 1.2.1.5)

Comment
- general reaction
- NAD+ (ec 1.2.1.5, see R00538)

Cross-references
- RHEA: 11891
